MNXR164973: reaction in the MetaNetX namespace

Reaction: a [histone H3] N6-methyl-L-lysine-9 + formaldehyde + CO2 + succinate = a [histone H3] N6,N6-dimethyl-L-lysine-9 + 2-oxoglutarate + O2
Mass and charge balanced.
Compounds:
- a [histone H3] N6-methyl-L-lysine-9 (MNXM1089755; metacycM:Histone-H3-K9m1), C7H15N2O*2, charge 1, SMILES [*]N[C@@H](CCCC[NH2+]C)C([*])=O
- formaldehyde (MNXM1364673; chebi:16842), CH2O, charge 0, SMILES [H]C([H])=O
- CO2 (MNXM13; chebi:16526), CO2, charge 0, SMILES O=C=O
- succinate (MNXM25; chebi:30031), C4H4O4, charge -2, SMILES O=C([O-])CCC(=O)[O-]
- a [histone H3] N6,N6-dimethyl-L-lysine-9 (MNXM1089756; metacycM:Histone-H3-K9m2), C8H17N2O*2, charge 1, SMILES [*]N[C@@H](CCCC[NH+](C)C)C([*])=O
- 2-oxoglutarate (MNXM1368744; chebi:16810), C5H4O5, charge -2, SMILES O=C([O-])CCC(=O)C(=O)[O-]
- O2 (MNXM735438; chebi:15379), O2, charge 0, SMILES O=O

The same reaction in each source database:
- MetaCyc RXN-20629: a [histone H3] N6,N6-dimethyl-L-lysine-9 + 2-oxoglutarate + dioxygen => a [histone H3] N6-methyl-L-lysine-9 + formaldehyde + succinate + CO2
